EC 5.3.3.23: S-methyl-5-thioribulose 1-phosphate isomerase (BRENDA)
MetaCyc pathways: S-methyl-5-thio-alpha-D-ribose 1-phosphate degradation II

Protein:
- rlp (Q2RSU7); Rhodospirillum rubrum, Rhodospirillum rubrum ATCC 11170, Rhodospirillum rubrum ATH 1.1.1, Rhodospirillum rubrum DSM 467, Rhodospirillum rubrum LMG 4362, Rhodospirillum rubrum NCIMB 8255, Rhodospirillum rubrum S1 [Erb 2012]

Natural substrates and products:
- S-methyl-5-thio-D-ribulose 1-phosphate <=> S-methyl-1-thio-D-ribulose 5-phosphate; Rhodospirillum rubrum, Rhodospirillum rubrum S1, Rhodospirillum rubrum NCIMB 8255, Rhodospirillum rubrum ATH 1.1.1, Rhodospirillum rubrum ATCC 11170, Rhodospirillum rubrum LMG 4362, Rhodospirillum rubrum DSM 467 [Erb 2012]
- S-methyl-5-thio-D-ribulose 1-phosphate <=> S-methyl-1-thio-D-xylulose 5-phosphate; Rhodospirillum rubrum, Rhodospirillum rubrum S1, Rhodospirillum rubrum NCIMB 8255, Rhodospirillum rubrum ATH 1.1.1, Rhodospirillum rubrum ATCC 11170, Rhodospirillum rubrum LMG 4362, Rhodospirillum rubrum DSM 467 [Erb 2012]

Function:
- evolution (in contrast to true D-ribulose-1,5-bisphosphate carboxylase/oxygenases (RubisCOs), ribulose-1,5-bisphosphate carboxylase/oxygenase-like protein s (RLPs) lack essential, conserved active site residues. Consequently, none of these proteins tested so far has been shown to catalyze the carboxylation of D-ribulose-1,5-bisphosphate. Based on phylogenetic analysis, active site differences and genome context, at least six different RLP-subfamilies are identified that are assumed to use different substrates and catalyze different reactions); Rhodospirillum rubrum [Erb 2012]
- malfunction (disruption of the RLP gene results in a 5'-methylthioadenosine (MTA)-deficient growth phenotype under aerobic conditions); Rhodospirillum rubrum [Erb 2012]
- metabolism (the Rhodospirillum rubrum genome lacks most of the canonical methionine salvage pathway genes and, therefore, might use an alternative strategy to utilize 5'-methylthioadenosine (MTA) aerobically as its sole sulfur source. Rhodospirillum rubrum RLP is involved in another central metabolic pathway, in which the polyamine biosynthesis dead-end product MTA is channelled into isoprenoid metabolism with concomitant release of the volatile gas methanethiol. The proposed MTA-isoprenoid pathway fits to the organism's physiology, and phylogenetic analysis indicate that a number of organisms make use of this metabolic shunt. Overview); Rhodospirillum rubrum [Erb 2012]
- physiological function (the Rhodospirillum rubrum RLP enzyme functions in 5'-methylthioadenosine (MTA) metabolism. Wild type Rhodospirillum rubrum can grow with MTA as sole source of sulfur. When incubated in vitro with 5-methylthio-D-ribulose-1-phosphate (MTRu-1P), an intermediate of the canonical methionine salvage pathway, recombinant Rhodospirillum rubrum RLP catalyzes a 1,3-isomerization reaction (presumably two successive 1,2-isomerization reactions) to yield a 1:3 mixture of 1-methylthio-ribulose-5-phosphate (MTRu-5P) and 1-methylthio-xylulose-5-phosphate (MTXu-5P)); Rhodospirillum rubrum [Erb 2012]

Names used:
- ribulose-1,5-bisphosphate carboxylase/oxygenase-like protein; Rhodospirillum rubrum [Erb 2012]
- RLP; Rhodospirillum rubrum [Erb 2012]
- rlp Rru_A1998 (locus name); Rhodospirillum rubrum [Erb 2012]
- RuBisCO-like protein; Rhodospirillum rubrum [Erb 2012]

References:
[Erb 2012] Erb, T.; Evans, B.; Cho, K.; Warlick, B.; Sriram, J.; Wood, B.; Imker, H.; Sweedler, J.; Tabita, F.; Gerlt, J. A RubisCO-like protein links SAM metabolism with isoprenoid biosynthesis (2012), Nat. Chem. Biol., 8, 926-932 .